Organism: Mus musculus
Source: TRRUST v2
Content: regulatory links found by sentence-based text mining and checked by hand

Activated targets (4):
- Myog (myogenin): PMID 17562853
- Pax6 (paired box 6): PMID 12183364
- Pf4 (platelet factor 4): PMID 12609849
- Ptch1 (patched 1): PMID 24496080

Targets, direction not stated (3):
- Flt3 (FMS-like tyrosine kinase 3): PMID 16648484
- Tgfbr2 (transforming growth factor, beta receptor II): PMID 22028617
- Krt19 (keratin 19): PMID 20808819

Transcription factor: Meis1 (Meis homeobox 1)
